Alamethicin
Homo sapiens, Comparative Toxicogenomics Database, MeSH D000408

Alamethicin results in increased activity of protein:
- UGT1A4, UGT1A9 (PMID 17080401)

Interactions in context:
- [Alamethicin results in increased activity of UGT1A4 protein] which results in increased glucuronidation of 4-biphenylamine (PMID 17080401)
- [Alamethicin results in increased activity of UGT1A9 protein] which affects the glucuronidation of 4-biphenylamine (PMID 17080401)
